Organism: Shewanella piezotolerans WP3
Source: CollecTF

Repressed targets (2):
- swp_3277: site AAATGAGATTTGTTCTCAAAC at NC_011566.1:3445116-3445136, EMSA, qPCR [quantitative real-time], RNA-Seq, Visual sequence inspection, PMID 24124499
- swp_4456: site AGATAAGAATAATTATCATTT at NC_011566.1:4672601-4672621, EMSA, qPCR [quantitative real-time], RNA-Seq, Visual sequence inspection, PMID 24124499

Regulon: Fur regulon
Regulator gene: B8CQZ2
